A human gene variant entry

Variations:
mutations; OmimVar: 303631

Networks:
Cytoskeleton in muscle cells (nt06539)
Integrin signaling (nt06548)

Diseases:
Deafness, X-linked (H01209)

This variant is COL4A6 mutation.
KEGG variant 1288v1, Homo sapiens
Type: Loss of function
Gene: COL4A6  collagen alpha-6(IV) chain isoform A precursor

References:
Rost S et al. Novel form of X-linked nonsyndromic hearing loss with cochlear malformation caused by a mutation in the type IV collagen gene COL4A6. Eur J Hum Genet 22:208-15 (2014) PMID:23714752
